(1S)-3-methyl-cyclohexylamine + NAD(+) + H2O = 3-methylcyclohexanone + NH4(+) + NADH + H(+)
Rhea reaction RHEA:76911

Left side:
- (1S)-3-methyl-cyclohexylamine [(1S)-3-methyl-cyclohexylammonium]: CHEBI:195388; formula C7H16N, charge 1; SMILES CC1CCC[C@H]([NH3+])C1
- NAD(+) [NAD(1−)]: CHEBI:57540; formula C21H26N7O14P2, charge -1; SMILES NC(=O)c1ccc[n+]([C@@H]2O[C@H](COP(=O)([O-])OP(=O)([O-])OC[C@H]3O[C@@H](n4cnc5c(N)ncnc54)[C@H](O)[C@@H]3O)[C@@H](O)[C@H]2O)c1
- H2O [water]: CHEBI:15377; formula H2O, charge 0; SMILES O
Right side:
- 3-methylcyclohexanone: CHEBI:195391; formula C7H12O, charge 0; SMILES CC1CCCC(=O)C1
- NH4(+) [ammonium]: CHEBI:28938; formula H4N, charge 1; SMILES [NH4+]
- NADH [NADH(2−)]: CHEBI:57945; formula C21H27N7O14P2, charge -2; SMILES NC(=O)C1=CN([C@@H]2O[C@H](COP(=O)([O-])OP(=O)([O-])OC[C@H]3O[C@@H](n4cnc5c(N)ncnc54)[C@H](O)[C@@H]3O)[C@@H](O)[C@H]2O)C=CC1
- H(+) [hydron]: CHEBI:15378; formula H, charge 1; SMILES [H+]
Reaction SMILES (left to right): CC1CCC[C@H]([NH3+])C1.NC(=O)C1=CC=C[N+]([C@@H]2O[C@H](COP(=O)([O-])OP(=O)([O-])OC[C@H]3O[C@@H](N4C=NC5=C4N=CN=C5N)[C@H](O)[C@@H]3O)[C@@H](O)[C@H]2O)=C1.[H]O[H]>>CC1CCCC(=O)C1.[H][N+]([H])([H])[H].NC(=O)C1=CN([C@@H]2O[C@H](COP(=O)([O-])OP(=O)([O-])OC[C@H]3O[C@@H](N4C=NC5=C4N=CN=C5N)[C@H](O)[C@@H]3O)[C@@H](O)[C@H]2O)C=CC1.[H+]
Status: approved, chemically balanced.
Comment: Published in: Mayol, O., Bastard, K., Beloti, L., Frese, A., Turkenburg, J.P., Petit, J.L., Mariage, A., Debard, A., Pellouin, V., Perret, A., de Berardinis, V., Zaparucha, A., Grogan, G. and Vergne-Vaxelaire, C. A family of native amine dehydrogenases for the asymmetric reductive amination of ketones. Nature Catalysis 2 (2019) 324–333. DOI:10.1038/s41929-019-0249-z
Specific form of: a secondary alkyl amine + NAD(+) + H2O = a ketone + NH4(+) + NADH + H(+) (RHEA:74175)
